MNXR136683: R08131

Reaction: cholesterol = 7-dehydrocholesterol
Not balanced or not checked.
Compounds:
- cholesterol (MNXM726122; chebi:16113), C27H46O, charge 0, SMILES CC(C)CCC[C@@H](C)[C@H]1CC[C@H]2[C@@H]3CC=C4C[C@@H](O)CC[C@]4(C)[C@H]3CC[C@]12C
- 7-dehydrocholesterol (MNXM730454; chebi:17759), C27H44O, charge 0, SMILES CC(C)CCC[C@@H](C)[C@H]1CC[C@H]2C3=CC=C4C[C@@H](O)CC[C@]4(C)[C@H]3CC[C@]12C

The same reaction in each source database:
- ModelSEED rxn11517 (R08131): Cholesterol = 2 H+ + Provitamin D3
